Sstr2 (MGI:MGI:98328)
GO-CAM causal activity model. Organism: Mus musculus.

Annotated activities:
- Sstr2 acts causally upstream of or within neuropeptide signaling pathway [direct assay: PMID 9166719]
- Sstr2 acts causally upstream of or within G protein-coupled receptor signaling pathway [mutant phenotype: PMID 7929134]
- Sstr2 acts causally upstream of or within adenylate cyclase-inhibiting G protein-coupled receptor signaling pathway [direct assay: PMID 9166719]
- Sstr2 has somatostatin receptor activity [direct assay: PMID 7929134]
Other statements:
- Sstr2 (located in membrane) [direct assay: PMID 7929134]
- Sstr2 (located in plasma membrane) [direct assay: PMID 9166719]